MNXR162120: Phospholipase D (16:1(9Z)/18:2(9Z,12Z)) (phosphatidylcholine)

Reaction: 1-9-hexadecenoyl-2-9,12-octadecadienoyl-sn-glycerol-3-phosphate (MNXM1093537) + choline (MNXM90) = Phosphatidylcholine(16:1(9Z)/18:2(9Z,12Z)) (MNXM1093737) + H2O (WATER)
Not balanced or not checked.
Compounds:
- 1-9-hexadecenoyl-2-9,12-octadecadienoyl-sn-glycerol-3-phosphate (MNXM1093537; biggM:pa1619Z182n6)
- choline (MNXM90; chebi:15354), C5H14NO, charge 1, SMILES C[N+](C)(C)CCO
- Phosphatidylcholine(16:1(9Z)/18:2(9Z,12Z)) (MNXM1093737; biggM:pc1619Z182n6)
- H2O (WATER; mnx:WATER), H2O, charge 0, SMILES [H]O[H]

The same reaction in each source database:
- BiGG PLDPC_HDE_LNA_c (Phospholipase D (16:1(9Z)/18:2(9Z,12Z)) (phosphatidylcholine)): Choline C5H14NO + H+ + 1-9-hexadecenoyl-2-9,12-octadecadienoyl-sn-glycerol-3-phosphate = H2O H2O + Phosphatidylcholine(16:1(9Z)/18:2(9Z,12Z))
